# energy-coupling factor transport system substrate-specific component
KEGG ortholog K16923
Symbol: qrtT

## Functional classification
- KEGG Orthology (KO) > Brite Hierarchies > Protein families: signaling and cellular processes > Transporters
- Transporters > ABC transporters, prokaryotic type > Metallic cation, iron-siderophore and vitamin B12 transporters > Energy-coupling factor transporter

## Cross-references
- TC: 3.A.1.28

## References
- Rodionov DA et al. A novel class of modular transporters for vitamins in prokaryotes. J Bacteriol 191:42-51 (2009) PMID:18931129
